Citrullinemia Type I (SMP0000001, PW000185)

Organism: Homo sapiens
Category: Metabolite Pathway / Disease

Description:
Citrullinemia Type 1, also called argininosuccinate synthetase deficiency, argininosuccinic acid synthetase deficiency or ASS deficiency, is a rare inborn error of metabolism (IEM) and autosomal recessive disorder of the urea cycle caused by a deficiency of argininosuccinate synthetase. Argininosuccinate synthetase is an important enzyme in the process of removing nitrogen from the body. This disorder is characterized by a large accumulation of ammonia in the blood as well as other bodily fluids . Symptoms of the disorder include vomiting, lethargy and intracranial pressure. Treatment with protein restriction and intravenous administration of arginine can help manage symptoms, and diet management throughout the patient’s life can also show improvement. It is estimated that citrullinemia type 1 affects 1 in 57,000 individuals.

Reactions and transport:
1. Transport: L-Glutamine [Extracellular Space] => L-Glutamine [Cytoplasm]; transporter: Neutral amino acid transporter B(0) (SLC1A5)
2. L-Glutamine + Water => L-Glutamic acid + Ammonia; enzyme: Glutaminase liver isoform, mitochondrial (GLS2); EC 3.5.1.2; in Mitochondrion
3. Transport: L-Aspartic acid [Mitochondrial Matrix] + L-Glutamic acid [Mitochondrial Intermembrane Space] => L-Aspartic acid [Mitochondrial Intermembrane Space] + L-Glutamic acid [Mitochondrial Matrix]; transporter: Calcium-binding mitochondrial carrier protein Aralar1 (SLC25A12)
4. Water + L-Glutamic acid + NAD => Ammonia + Oxoglutaric acid + NADH; enzyme: Glutamate dehydrogenase 1, mitochondrial (GLUD1); EC 1.4.1.3; in Mitochondrial Matrix
5. L-Alanine + Oxoglutaric acid <=> Pyruvic acid + L-Glutamic acid; enzyme: Alanine aminotransferase 1 (GPT); EC 2.6.1.2; in Mitochondrial Matrix
6. L-Aspartic acid + Oxoglutaric acid <=> Oxalacetic acid + L-Glutamic acid; enzyme: Aspartate aminotransferase, mitochondrial (GOT2); in Mitochondrial Matrix
7. Transport: L-Alanine [Extracellular Space] => L-Alanine [Cytoplasm]; transporter: Neutral amino acid transporter A (SLC1A4)
8. Water + Carbon dioxide + Ammonia + 2 Adenosine triphosphate => Phosphoric acid + Carbamoyl phosphate + 2 Adenosine diphosphate; enzyme: Carbamoyl-phosphate synthase [ammonia], mitochondrial (CPS1); EC 6.3.4.16; in Mitochondrial Matrix
9. Carbamoyl phosphate + Ornithine => Citrulline + Phosphate; enzyme: Ornithine carbamoyltransferase, mitochondrial (OTC); EC 2.1.3.3; in Mitochondrial Matrix
10. L-Aspartic acid + Citrulline + Adenosine triphosphate => Adenosine monophosphate + Argininosuccinic acid + Pyrophosphate; enzyme: Argininosuccinate synthase (ASS1); EC 6.3.4.5; in Cytoplasm
11. 2 Argininosuccinic acid => Fumaric acid + L-Arginine; enzyme: Argininosuccinate lyase (ASL); EC 4.3.2.1; in Cytoplasm
12. L-Arginine + Water => Ornithine + Urea; enzyme: Arginase-1 (ARG1); EC 3.5.3.1; in Cytoplasm
13. Transport: 0 Citrulline [Mitochondrial Matrix] + Ornithine [Cytoplasm] => 0 Citrulline [Cytoplasm] + Ornithine [Mitochondrial Matrix]; transporter: Mitochondrial ornithine transporter 1 (SLC25A15)

Linked pathways:
Glutamate Metabolism (SMP0000072) via L-Glutamine, Oxoglutaric acid, L-Glutamic acid; D-Arginine and D-Ornithine Metabolism (SMP0000036) via L-Arginine, Ornithine; Histidine Metabolism (SMP0000044) via L-Glutamic acid; Pyrimidine Metabolism (SMP0000046) via L-Glutamine; Alanine Metabolism (SMP0000055) via L-Alanine, Oxoglutaric acid, L-Glutamic acid; Purine Metabolism (SMP0000050) via Ammonia; Citric Acid Cycle (SMP0000057) via Fumaric acid; Aspartate Metabolism (SMP0000067) via L-Aspartic acid; Ammonia Recycling (SMP0000009) via L-Glutamine, Ammonia, L-Glutamic acid; Malate-Aspartate Shuttle (SMP0000129) via Oxoglutaric acid; Gluconeogenesis (SMP0000128) via Oxoglutaric acid; Glucose-Alanine Cycle (SMP0000127) via Oxoglutaric acid, Ammonia, Oxalacetic acid, L-Alanine, L-Glutamic acid; Arginine and Proline Metabolism (SMP0000020) via L-Arginine; Selenoamino Acid Metabolism (SMP0000029) via L-Alanine; Porphyrin Metabolism (SMP0000024) via L-Glutamic acid

Proteins:
Aspartate aminotransferase, mitochondrial (GOT2, P00505); Arginase-1 (ARG1, P05089); Carbamoyl-phosphate synthase [ammonia], mitochondrial (CPS1, P31327); Neutral amino acid transporter B(0) (SLC1A5, Q15758); Argininosuccinate lyase (ASL, P04424); Alanine aminotransferase 1 (GPT, P24298); Argininosuccinate synthase (ASS1, P00966); Glutaminase liver isoform, mitochondrial (GLS2, Q9UI32); Mitochondrial ornithine transporter 1 (SLC25A15, Q9Y619); Ornithine carbamoyltransferase, mitochondrial (OTC, P00480); Glutamate dehydrogenase 1, mitochondrial (GLUD1, P00367); Neutral amino acid transporter A (SLC1A4, P43007); Calcium-binding mitochondrial carrier protein Aralar1 (SLC25A12, O75746)

Metabolites:
Adenosine diphosphate; Adenosine monophosphate; Adenosine triphosphate; Ammonia; Argininosuccinic acid; Carbamoyl phosphate; Carbon dioxide; Citrulline; Fumaric acid; L-Alanine; L-Arginine; L-Aspartic acid; L-Glutamic acid; L-Glutamine; NAD; NADH; Ornithine; Oxalacetic acid; Oxoglutaric acid; Phosphate; Phosphoric acid; Pyrophosphate; Pyruvic acid; Urea; Water

References:
PMID 14063512, PMID 2575581, PMID 6784969, PMID 20301631, PMID 8702519, PMID 10051606, PMID 10196349, PMID 7896285, PMID 26041762, PMID 8101838, PMID 9119391, PMID 1931970, PMID 15489334, PMID 10620514, PMID 12444921